# Oseltamivir phosphate (JAN/USP)
KEGG drug D00900
Also called: Tamiflu (TN); Ebilfumin (TN)

Properties:
Formula: C16H28N2O4. H3PO4
Exact mass: 410.1818
Mol weight: 410.40

Efficacy:
Antiviral, Neuraminidase inhibitor

Diseases:
Influenza

Targets:
Influenza A/B virus neuraminidase

Pathways of the targets:
Viral genome structure (ko03230)
Influenza A (ko05164)

Class:
Antiviral
DG03029  Anti-influenza virus agent
DG02842  Neuraminidase inhibitor

Products:
OSELTAMAVIR PHOSPHATE (NuCare Pharmaceuticals), OSELTAMAVIR PHOSPHATE (NuCare Pharmaceuticals), OSELTAMAVIR PHOSPHATE (Proficient Rx LP), OSELTAMAVIR PHOSPHATE (Proficient Rx LP), OSELTAMIVIR (Alembic Pharmaceuticals Limited), OSELTAMIVIR (Alembic Pharmaceuticals), OSELTAMIVIR (Laurus Labs Limited), OSELTAMIVIR PHOSPHATE (A-S Medication Solutions), OSELTAMIVIR PHOSPHATE (A-S Medication Solutions), OSELTAMIVIR PHOSPHATE (A-S Medication Solutions), OSELTAMIVIR PHOSPHATE (A-S Medication Solutions), OSELTAMIVIR PHOSPHATE (A-S Medication Solutions), OSELTAMIVIR PHOSPHATE (A-S Medication Solutions), OSELTAMIVIR PHOSPHATE (Ajanta Pharma USA), OSELTAMIVIR PHOSPHATE (Alvogen), OSELTAMIVIR PHOSPHATE (Amneal Pharmaceuticals NY LLC), OSELTAMIVIR PHOSPHATE (Amneal Pharmaceuticals NY LLC), OSELTAMIVIR PHOSPHATE (Amneal Pharmaceuticals NY LLC), OSELTAMIVIR PHOSPHATE (Asclemed USA), OSELTAMIVIR PHOSPHATE (Asclemed USA), OSELTAMIVIR PHOSPHATE (Asclemed USA), OSELTAMIVIR PHOSPHATE (Aurobindo Pharma Limited), OSELTAMIVIR PHOSPHATE (AvKARE), OSELTAMIVIR PHOSPHATE (AvKARE), OSELTAMIVIR PHOSPHATE (Camber Pharmaceuticals), OSELTAMIVIR PHOSPHATE (Camber Pharmaceuticals), OSELTAMIVIR PHOSPHATE (Cipla USA), OSELTAMIVIR PHOSPHATE (EPIC PHARMA), OSELTAMIVIR PHOSPHATE (Exelan Pharmaceuticals), OSELTAMIVIR PHOSPHATE (Exelan Pharmaceuticals), OSELTAMIVIR PHOSPHATE (Lannett Company), OSELTAMIVIR PHOSPHATE (Lannett Company), OSELTAMIVIR PHOSPHATE (Leading Pharma), OSELTAMIVIR PHOSPHATE (Lupin Pharmaceuticals), OSELTAMIVIR PHOSPHATE (Lupin Pharmaceuticals), OSELTAMIVIR PHOSPHATE (MSN LABORATORIES PRIVATE LIMITED), OSELTAMIVIR PHOSPHATE (Macleods Pharmaceuticals Limited), OSELTAMIVIR PHOSPHATE (Neolpharma), OSELTAMIVIR PHOSPHATE (Novadoz Pharmaceuticals LLC), OSELTAMIVIR PHOSPHATE (Novadoz Pharmaceuticals LLC), OSELTAMIVIR PHOSPHATE (NuCare Pharmaceuticals), OSELTAMIVIR PHOSPHATE (Preferred Pharmaceuticals), OSELTAMIVIR PHOSPHATE (Preferred Pharmaceuticals), OSELTAMIVIR PHOSPHATE (Preferred Pharmaceuticals), OSELTAMIVIR PHOSPHATE (Preferred Pharmaceuticals), OSELTAMIVIR PHOSPHATE (Preferred Pharmaceuticals), OSELTAMIVIR PHOSPHATE (Preferred Pharmaceuticals), OSELTAMIVIR PHOSPHATE (Proficient Rx LP), OSELTAMIVIR PHOSPHATE (Proficient Rx LP), OSELTAMIVIR PHOSPHATE (Proficient Rx LP), OSELTAMIVIR PHOSPHATE (Proficient Rx LP), OSELTAMIVIR PHOSPHATE (Proficient Rx LP), OSELTAMIVIR PHOSPHATE (Proficient Rx LP), OSELTAMIVIR PHOSPHATE (Proficient Rx LP), OSELTAMIVIR PHOSPHATE (Proficient Rx LP), OSELTAMIVIR PHOSPHATE (REMEDYREPACK), OSELTAMIVIR PHOSPHATE (REMEDYREPACK), OSELTAMIVIR PHOSPHATE (Redpharm Drug), OSELTAMIVIR PHOSPHATE (Redpharm Drug), OSELTAMIVIR PHOSPHATE (Redpharm Drug), OSELTAMIVIR PHOSPHATE (Slate Run Pharmaceuticals), OSELTAMIVIR PHOSPHATE (Sportpharm LLC), OSELTAMIVIR PHOSPHATE (Sportpharm), OSELTAMIVIR PHOSPHATE (Strides Pharma Science Limited), OSELTAMIVIR PHOSPHATE (Strides Pharma Science Limited), OSELTAMIVIR PHOSPHATE (Teva Pharmaceuticals USA), OSELTAMIVIR PHOSPHATE (Zhejiang Poly Pharm.), OSELTAMIVIR PHOSPHATE (Zydus Lifesciences Limited), OSELTAMIVIR PHOSPHATE (Zydus Lifesciences Limited), OSELTAMIVIR PHOSPHATE (Zydus Pharmaceuticals USA), OSELTAMIVIR PHOSPHATE (Zydus Pharmaceuticals USA), OSELTAMIVIR PHOSPHATE FOR ORAL SUSPENSION (Alvogen), OSELTAMIVIR PHOSPHATE FOR ORAL SUSPENSION (EPIC PHARMA), OSELTAMIVIR PHOSPHATE FOR ORAL SUSPENSION (NuCare Pharmaceuticals), OSELTAMIVIR PHOSPHATE FOR ORAL SUSPENSION (Oryza Pharmaceuticals)

Classification:
Anatomical Therapeutic Chemical (ATC) classification > J ANTIINFECTIVES FOR SYSTEMIC USE > J05 ANTIVIRALS FOR SYSTEMIC USE > J05A DIRECT ACTING ANTIVIRALS > J05AH Neuraminidase inhibitors > J05AH02 Oseltamivir
USP drug classification > Antivirals > Anti-influenza Agents > Oseltamivir
Therapeutic category of drugs in Japan > 6  Agents against pathologic organisms and parasites > 62  Chemotherapeutics > 625  Antivirals > 6250  Antivirals
Drug groups > Antiviral > DG03029  Anti-influenza virus agent > DG02842  Neuraminidase inhibitor > DG00665  Oseltamivir
Drug classes > Antiviral > DG03029  Anti-influenza virus agent
Antimicrobials > Antivirals > Virus release inhibitor > Neuraminidase inhibitor
New drug approvals in the USA [br08319.html] > New molecular entities and new therapeutic biological products
New drug approvals in Europe [br08329.html] > European public assessment reports (EPAR) authorised medicine
New drug approvals in Japan [br08318.html] > Drugs with new active ingredients
New drug approvals in the USA, Europe and Japan [br08328.html] > Approval dates by FDA, EMA and PMDA

Comment:
Same as: C08093
Therapeutic category: 6250
ATC code: J05AH02
Chemical structure group: DG00665
Product (DG00665): D00900<JP/US>

Cross-references:
CAS: 204255-11-8
PubChem: 7847964
ChEBI: 7799
LigandBox: D00900
NIKKAJI: J1.625.805I
